Functional roles, each with the reactions it catalyses.

Sarcosine oxidase alpha subunit (EC 1.5.3.1)
  rxn00433: H2O + O2 + Sarcosine => H2O2 + Glycine + Formaldehyde
Sarcosine oxidase beta subunit (EC 1.5.3.1)
  rxn00433: H2O + O2 + Sarcosine => H2O2 + Glycine + Formaldehyde
Choline-sulfatase (EC 3.1.6.6)
  rxn00756: H2O + Choline sulfate <=> Sulfate + H+ + Choline
Choline ABC transport system, ATP-binding protein OpuBA
  rxn05159: H2O [inside] + ATP [inside] + Choline [outside] => ADP [inside] + Phosphate [inside] + H+ [inside] + Choline [inside]
  rxn05184: H2O [inside] + ATP [inside] + Choline sulfate [outside] => ADP [inside] + Phosphate [inside] + H+ [inside] + Choline sulfate [inside]
Osmotically activated L-carnitine/choline ABC transporter, ATP-binding protein OpuCA
  rxn05159: H2O [inside] + ATP [inside] + Choline [outside] => ADP [inside] + Phosphate [inside] + H+ [inside] + Choline [inside]
  rxn05180: H2O [inside] + ATP [inside] + Carnitine [outside] => ADP [inside] + Phosphate [inside] + H+ [inside] + Carnitine [inside]
  rxn05184: H2O [inside] + ATP [inside] + Choline sulfate [outside] => ADP [inside] + Phosphate [inside] + H+ [inside] + Choline sulfate [inside]
Osmotically activated L-carnitine/choline ABC transporter, permease protein OpuCB
  rxn05159: H2O [inside] + ATP [inside] + Choline [outside] => ADP [inside] + Phosphate [inside] + H+ [inside] + Choline [inside]
  rxn05180: H2O [inside] + ATP [inside] + Carnitine [outside] => ADP [inside] + Phosphate [inside] + H+ [inside] + Carnitine [inside]
  rxn05184: H2O [inside] + ATP [inside] + Choline sulfate [outside] => ADP [inside] + Phosphate [inside] + H+ [inside] + Choline sulfate [inside]
Osmotically activated L-carnitine/choline ABC transporter, permease protein OpuCD
  rxn05159: H2O [inside] + ATP [inside] + Choline [outside] => ADP [inside] + Phosphate [inside] + H+ [inside] + Choline [inside]
  rxn05180: H2O [inside] + ATP [inside] + Carnitine [outside] => ADP [inside] + Phosphate [inside] + H+ [inside] + Carnitine [inside]
  rxn05184: H2O [inside] + ATP [inside] + Choline sulfate [outside] => ADP [inside] + Phosphate [inside] + H+ [inside] + Choline sulfate [inside]
Osmotically activated L-carnitine/choline ABC transporter, substrate-binding protein OpuCC
  rxn05159: H2O [inside] + ATP [inside] + Choline [outside] => ADP [inside] + Phosphate [inside] + H+ [inside] + Choline [inside]
  rxn05180: H2O [inside] + ATP [inside] + Carnitine [outside] => ADP [inside] + Phosphate [inside] + H+ [inside] + Carnitine [inside]
  rxn05184: H2O [inside] + ATP [inside] + Choline sulfate [outside] => ADP [inside] + Phosphate [inside] + H+ [inside] + Choline sulfate [inside]
High-affinity choline uptake protein BetT
  rxn09692: H+ [outside] + Choline [outside] <=> H+ [inside] + Choline [inside]
Choline dehydrogenase (EC 1.1.99.1)
  rxn10770: NAD + Choline <=> NADH + H+ + Betaine aldehyde
Betaine aldehyde dehydrogenase (EC 1.2.1.8)
  rxn01867: H2O + NAD + Betaine aldehyde => NADH + 2 H+ + BET
  rxn01868: H2O + NADP + Betaine aldehyde => NADPH + 2 H+ + BET
Glycine betaine ABC transport system permease protein
  rxn05181: H2O [inside] + ATP [inside] + BET [outside] => ADP [inside] + Phosphate [inside] + H+ [inside] + BET [inside]
Glycine betaine ABC transport system, ATP-binding protein OpuAA (EC 3.6.3.32)
  rxn05181: H2O [inside] + ATP [inside] + BET [outside] => ADP [inside] + Phosphate [inside] + H+ [inside] + BET [inside]
  rxn05192: H2O [inside] + ATP [inside] + crotonobetaine [outside] => ADP [inside] + Phosphate [inside] + H+ [inside] + crotonobetaine [inside]
  rxn05193: H2O [inside] + ATP [inside] + Butyro-betaine [outside] => ADP [inside] + Phosphate [inside] + H+ [inside] + Butyro-betaine [inside]
  rxn05504: H2O [inside] + ATP [inside] + ARSENOBETAINE [outside] => ADP [inside] + Phosphate [inside] + H+ [inside] + ARSENOBETAINE [inside]
Glycine betaine ABC transport system, glycine betaine-binding protein OpuAC
  rxn05181: H2O [inside] + ATP [inside] + BET [outside] => ADP [inside] + Phosphate [inside] + H+ [inside] + BET [inside]
  rxn05192: H2O [inside] + ATP [inside] + crotonobetaine [outside] => ADP [inside] + Phosphate [inside] + H+ [inside] + crotonobetaine [inside]
  rxn05193: H2O [inside] + ATP [inside] + Butyro-betaine [outside] => ADP [inside] + Phosphate [inside] + H+ [inside] + Butyro-betaine [inside]
  rxn05504: H2O [inside] + ATP [inside] + ARSENOBETAINE [outside] => ADP [inside] + Phosphate [inside] + H+ [inside] + ARSENOBETAINE [inside]
Glycine betaine ABC transport system, permease protein OpuAB
  rxn05181: H2O [inside] + ATP [inside] + BET [outside] => ADP [inside] + Phosphate [inside] + H+ [inside] + BET [inside]
  rxn05192: H2O [inside] + ATP [inside] + crotonobetaine [outside] => ADP [inside] + Phosphate [inside] + H+ [inside] + crotonobetaine [inside]
  rxn05193: H2O [inside] + ATP [inside] + Butyro-betaine [outside] => ADP [inside] + Phosphate [inside] + H+ [inside] + Butyro-betaine [inside]
  rxn05504: H2O [inside] + ATP [inside] + ARSENOBETAINE [outside] => ADP [inside] + Phosphate [inside] + H+ [inside] + ARSENOBETAINE [inside]
L-proline glycine betaine binding ABC transporter protein proX (TC 3.A.1.12.1)
  rxn05165: H2O [inside] + ATP [inside] + L-Proline [outside] => ADP [inside] + Phosphate [inside] + H+ [inside] + L-Proline [inside]
  rxn05181: H2O [inside] + ATP [inside] + BET [outside] => ADP [inside] + Phosphate [inside] + H+ [inside] + BET [inside]
Glycine betaine transporter OpuD
  rxn05505: H+ [outside] + ARSENOBETAINE [outside] <=> H+ [inside] + ARSENOBETAINE [inside]
  rxn05579: H+ [outside] + BET [outside] <=> H+ [inside] + BET [inside]

These steps belong to the SEED subsystem Choline and Betaine Uptake and Betaine Biosynthesis.
Class: Stress Response > Osmotic stress